Renin secretion
KEGG reference pathway map04924
Class: Organismal Systems > Endocrine system

The aspartyl-protease renin is the key regulator of the renin-angiotensin-aldosterone system, which is critically involved in extracellular fluid volume and blood pressure homeostasis of the body. Renin is synthesized, stored in, and released into circulation by the juxtaglomerular (JG) cells of the kidney. Secretion of renin from JG cells at the organ level is controlled by the four main mechanisms: the sympathetic nervous system, the local JG apparatus baroreflex, the macula densa mechanism, and several hormones acting locally within the JG apparatus. Renin secretion at the level of renal JG cells appears to be controlled mainly by classic second messengers, namely cAMP, cGMP, and free cytosolic calcium concentration. While cAMP generally stimulates renin release and the intracellular calcium concentration suppresses the exocytosis of renin, the effects of cGMP in the regulation of the renin system are more complex as it both may stimulate or inhibit renin release.

Interactions and regulation
  L-Adrenaline activates ADRB1/ADRB2/ADRB3.
  ADRB1/ADRB2/ADRB3 activates GNAS.
  GNAS activates ADCY5/ADCY6.
  ADCY5/ADCY6 activates 3',5'-Cyclic AMP.
  3',5'-Cyclic AMP activates PKA.
  PKA activates CREB1 and KCNMA1.
  CREB1 induces expression of REN.
  L-Noradrenaline activates ADRB1/ADRB2/ADRB3.
  Prostaglandin E2 activates PTGER2/PTGER4.
  PTGER2/PTGER4 activates GNAS.
  Adenosine activates ADORA1.
  ADORA1 activates GNAI.
  GNAI inhibits ADCY5/ADCY6.
  ADCYAP activates ADCYAP1R1.
  ADCYAP1R1 activates GNAS.
  AQP1 indirectly activates PTGER2/PTGER4.
  Calcium cation inhibits ADCY5/ADCY6.
  EDN1/EDN2/EDN3 activates EDNRA.
  EDNRA activates GNAQ.
  EDNRA inhibits KCNJ2.
  GNAQ activates PLCB.
  PLCB activates D-myo-Inositol 1,4,5-trisphosphate.
  D-myo-Inositol 1,4,5-trisphosphate activates ITPR1/ITPR2/ITPR3.
  AGTR1 activates Angiotensin II.
  AGTR1 activates GNAQ.
  Calcium cation activates PDE1 and CALM.
  CALM activates PPP3C/PPP3R.
  Nitric oxide activates GUCY1A/GUCY1B.
  GUCY1A/GUCY1B activates 3',5'-Cyclic GMP.
  3',5'-Cyclic GMP inhibits PDE3A/PDE3B.
  NPPA activates NPR1.
  NPR1 activates 3',5'-Cyclic GMP.

Orthologs on the map
  peptidyl-dipeptidase A (ACE, CD143, K01283) [EC 3.4.15.1]: human ACE
  cathepsin B (CTSB, K01363) [EC 3.4.22.1]: human CTSB
  renin (REN, K01380) [EC 3.4.23.15]: human REN
  calmodulin (CALM, K02183): human CALML6, CALML5, CALM1, CALM2, CALM3, CALML3, CALML4; budding yeast CMD1
  adrenergic receptor beta-1 (ADRB1, K04141): human ADRB1
  adrenergic receptor beta-2 (ADRB2, K04142): human ADRB2
  adrenergic receptor beta-3 (ADRB3, K04143): human ADRB3
  angiotensin II receptor type 1 (AGTR1, K04166): human AGTR1
  endothelin receptor type A (EDNRA, K04197): human EDNRA
  prostaglandin E receptor 2 (PTGER2, K04259): human PTGER2
  prostaglandin E receptor 4 (PTGER4, K04261): human PTGER4
  adenosine receptor A1 (ADORA1, K04265): human ADORA1
  protein kinase A (PKA, K04345) [EC 2.7.11.11]: human PRKACA, PRKACB, PRKACG, PRKX; budding yeast TPK1, TPK3, TPK2
  serine/threonine-protein phosphatase 2B catalytic subunit (PPP3C, CNA, K04348) [EC 3.1.3.16]: human PPP3CA, PPP3CB, PPP3CC; budding yeast CNA1, CMP2
  pituitary adenylate cyclase-activating polypeptide type I receptor (ADCYAP1R1, PACAPRI, K04587): human ADCYAP1R1
  guanine nucleotide-binding protein G(i) subunit alpha (GNAI, K04630): human GNAI1, GNAI2, GNAI3; budding yeast GPA2
  guanine nucleotide-binding protein G(s) subunit alpha (GNAS, K04632): human GNAS
  guanine nucleotide-binding protein G(q) subunit alpha (GNAQ, K04634): human GNAQ
  voltage-dependent calcium channel L type alpha-1C (CACNA1C, CAV1.2, K04850): human CACNA1C
  voltage-dependent calcium channel L type alpha-1D (CACNA1D, CAV1.3, K04851): human CACNA1D
  voltage-dependent calcium channel L type alpha-1F (CACNA1F, CAV1.4, K04853): human CACNA1F
  voltage-dependent calcium channel L type alpha-1S (CACNA1S, CAV1.1, K04857): human CACNA1S
  potassium large conductance calcium-activated channel subfamily M alpha member 1 (KCNMA1, KCA1.1, K04936): human KCNMA1
  inositol 1,4,5-triphosphate receptor type 1 (ITPR1, K04958): human ITPR1
  inositol 1,4,5-triphosphate receptor type 2 (ITPR2, K04959): human ITPR2
  inositol 1,4,5-triphosphate receptor type 3 (ITPR3, K04960): human ITPR3
  potassium inwardly-rectifying channel subfamily J member 2 (KCNJ2, KIR2.1, K04996): human KCNJ2
  calcium-activated chloride channel regulator 1 (CLCA1, K05027): human CLCA1
  calcium-activated chloride channel regulator 2 (CLCA2, K05028): human CLCA2
  calcium-activated chloride channel regulator 3/4 (CLCA3_4, K05030): human CLCA4
  endothelin-3 (EDN3, K05227): human EDN3
  pituitary adenylate cyclase-activating polypeptide (ADCYAP, K05262): human ADCYAP1
  phosphatidylinositol phospholipase C, beta (PLCB, K05858) [EC 3.1.4.11]: human PLCB1, PLCB2, PLCB3, PLCB4
  cyclic AMP-responsive element-binding protein 1 (CREB1, K05870): human CREB1
  serine/threonine-protein phosphatase 2B regulatory subunit (PPP3R, CNB, K06268): human CHP1, PPP3R1, PPP3R2, CHP2; budding yeast CNB1
  adenylate cyclase 5 (ADCY5, K08045) [EC 4.6.1.1]: human ADCY5
  adenylate cyclase 6 (ADCY6, K08046) [EC 4.6.1.1]: human ADCY6
  angiotensinogen (AGT, SERPINA8, K09821): human AGT
  aquaporin-1 (AQP1, K09864): human AQP1
  guanylate cyclase soluble subunit alpha (GUCY1A, K12318) [EC 4.6.1.2]: human GUCY1A2, GUCY1A1
  guanylate cyclase soluble subunit beta (GUCY1B, K12319) [EC 4.6.1.2]: human GUCY1B1
  atrial natriuretic peptide receptor 1 (NPR1, ANPRA, K12323) [EC 4.6.1.2]: human NPR1
  natriuretic peptide A (NPPA, K12334): human NPPA
  cGMP-inhibited 3',5'-cyclic phosphodiesterase B (PDE3B, K13296) [EC 3.1.4.17]: human PDE3A, PDE3B
  calcium/calmodulin-dependent 3',5'-cyclic nucleotide phosphodiesterase (PDE1, K13755) [EC 3.1.4.17]: human PDE1A, PDE1C, PDE1B
  calcium release-activated calcium channel protein 1 (ORAI1, K16056): human ORAI1
  endothelin-1 (EDN1, K16366): human EDN1
  endothelin-2 (EDN2, K16367): human EDN2
  cGMP-inhibited 3',5'-cyclic phosphodiesterase A (PDE3A, K19021) [EC 3.1.4.17]: human PDE3A
  cGMP-dependent protein kinase 2 (PRKG2, K19477) [EC 2.7.11.12]: human PRKG2

Compounds
  H2O (C00001)
  ATP (C00002)
  ADP (C00008)
  AMP (C00020)
  Calcium cation (C00076)
  Adenosine (C00212)
  Potassium cation (C00238)
  Nitric oxide (C00533)
  L-Noradrenaline (C00547)
  3',5'-Cyclic AMP (C00575)
  Prostaglandin E2 (C00584)
  Cl- (C00698)
  L-Adrenaline (C00788)
  Angiotensin I (C00873)
  3',5'-Cyclic GMP (C00942)
  D-myo-Inositol 1,4,5-trisphosphate (C01245)
  Angiotensin II (C02135)

Related pathways
  Calcium signaling pathway (map04020)
  cGMP-PKG signaling pathway (map04022)
  cAMP signaling pathway (map04024)
  Renin-angiotensin system (map04614)

Cross-references
  GO: 0002001

References
  Kurtz A. Renin release: sites, mechanisms, and control. Annu Rev Physiol 73:377-99 (2011) doi:10.1146/annurev-physiol-012110-142238
  Schweda F et al. Renin release. Physiology (Bethesda) 22:310-9 (2007) doi:10.1152/physiol.00024.2007
  Castrop H et al. Physiology of kidney renin. Physiol Rev 90:607-73 (2010) doi:10.1152/physrev.00011.2009
  Friis UG et al. Regulation of renin secretion by renal juxtaglomerular cells. Pflugers Arch 465:25-37 (2013) doi:10.1007/s00424-012-1126-7
  Kim SM et al. Convergence of major physiological stimuli for renin release on the Gs-alpha/cyclic adenosine monophosphate signaling pathway. Clin Exp Nephrol 16:17-24 (2012) doi:10.1007/s10157-011-0494-1
  Kurtz A. Control of renin synthesis and secretion. Am J Hypertens 25:839-47 (2012) doi:10.1038/ajh.2011.246
  Kurtz A and Wagner C. Cellular control of renin secretion. J Exp Biol 202:219-25 (1999) PMID:9882634
  Persson PB. Renin: origin, secretion and synthesis. J Physiol 552:667-71 (2003) doi:10.1113/jphysiol.2003.049890
  Schweda F and Kurtz A. Cellular mechanism of renin release. Acta Physiol Scand 181:383-90 (2004) doi:10.1111/j.1365-201X.2004.01309.x
  Sparks MA et al. Classical Renin-Angiotensin system in kidney physiology. Compr Physiol 4:1201-28 (2014) doi:10.1002/cphy.c130040
  Harrison-Bernard LM. The renal renin-angiotensin system. Adv Physiol Educ 33:270-4 (2009) doi:10.1152/advan.00049.2009
  Schnermann J and Briggs JP. Synthesis and secretion of renin in mice with induced genetic mutations. Kidney Int 81:529-38 (2012) doi:10.1038/ki.2011.451
  Ryan MJ et al. Endothelin-1 increases calcium and attenuates renin gene expression in As4.1 cells. Am J Physiol Heart Circ Physiol 283:H2458-65 (2002) doi:10.1152/ajpheart.00295.2002
  Hautmann M et al. Pituitary adenylate cyclase-activating polypeptide stimulates renin secretion via activation of PAC1 receptors. J Am Soc Nephrol 18:1150-6 (2007) doi:10.1681/ASN.2006060633
  PubMed ids linked to this entry: 12388321, 12949225, 15283749, 17360952, 17928544, 19948673, 20393195, 20936939, 22124804, 22237158, 22258323, 22733355, 24944035, 9882634
